Organism: Mus musculus

Ligands in cell-cell communication lists:
1. Icam1 (Intercellular adhesion molecule 1): listed by Cain 2020, CellTalkDB, ConnectomeDB2025, Ding 2016, NicheNet v1, Skelly 2018; inferred from the human pair; PMID 1680920, 7645561, 29507098, 24259506, 11353828, 14507735, 15728350, 16252253, 22996336, 9780171
2. Icam5 (Intercellular adhesion molecule 5): listed by Cain 2020, CellTalkDB, ConnectomeDB2025, LIANA mouse consensus, NicheNet v1, Skelly 2018; inferred from the human pair; PMID 18223167, 18691975, 10741396, 8995416
3. C3 (Complement C3): listed by Cain 2020, CellTalkDB, ConnectomeDB2025, NicheNet v1, Skelly 2018; inferred from the human pair; PMID 7429548, 6915077, 4062888
4. Icam2 (Intercellular adhesion molecule 2): listed by Cain 2020, CellTalkDB, ConnectomeDB2025, NicheNet v1, Skelly 2018; inferred from the human pair; PMID 11825565, 11353828, 15728350, 9786897
5. Icam4 (Intercellular adhesion molecule 4): listed by Cain 2020, ConnectomeDB2025, LIANA mouse consensus, NicheNet v1, Skelly 2018; inferred from the human pair; PMID 10846180, 15355350, 16985175
6. Kng1 (Kininogen-1): listed by Cain 2020, ConnectomeDB2025, Ding 2016, LIANA mouse consensus, NicheNet v1; inferred from the human pair; predicted; PMID 10845911
7. Spon2 (Spondin-2): listed by Cain 2020, CellTalkDB, ConnectomeDB2025, LIANA mouse consensus, Skelly 2018; inferred from the human pair; PMID 30869196, 16105980
8. Vcam1 (Vascular cell adhesion protein 1): listed by Cain 2020, CellTalkDB, ConnectomeDB2025, NicheNet v1, Skelly 2018; inferred from the human pair; PMID 10438935
9. Ccn1 (CCN family member 1): listed by Cain 2020, CellTalkDB, ConnectomeDB2025, Skelly 2018; inferred from the human pair; PMID 24280864, 12036876, 12736251
10. Fga (Fibrinogen alpha chain): listed by Cain 2020, CellTalkDB, NicheNet v1, Skelly 2018; PMID 11588042, 10102564
11. Fgg (Fibrinogen gamma chain): listed by Cain 2020, CellTalkDB, ConnectomeDB2025, Skelly 2018; inferred from the human pair; PMID 16601240
12. Hp (Haptoglobin): listed by Cain 2020, ConnectomeDB2025, LIANA mouse consensus, Skelly 2018; inferred from the human pair; PMID 8786317
13. Plg (Plasminogen): listed by Cain 2020, CellTalkDB, LIANA mouse consensus, Skelly 2018; PMID 25261488
14. Apob (Apolipoprotein B-100): listed by Cain 2020, LIANA mouse consensus, Skelly 2018
15. Ccn2 (CCN family member 2): listed by Cain 2020, ConnectomeDB2025, Skelly 2018; inferred from the human pair; PMID 12036876, 12736251
16. Cd40lg (CD40 ligand): listed by Cain 2020, ConnectomeDB2025, Skelly 2018; inferred from the human pair; PMID 17372166, 22461623
17. F10 (Coagulation factor X): listed by Cain 2020, ConnectomeDB2025, Skelly 2018; inferred from the human pair; PMID 2835359
18. Jam3 (Junctional adhesion molecule C): listed by CellTalkDB, ConnectomeDB2025, NicheNet v1; PMID 15485832, 12208882, 16093349
19. Mmp9 (Matrix metalloproteinase-9): listed by Cain 2020, CellTalkDB, Skelly 2018; PMID 19116209
20. Plau (Urokinase-type plasminogen activator): listed by Cain 2020, CellTalkDB, Skelly 2018; PMID 21969013
21. Selplg (P-selectin glycoprotein ligand 1): listed by Cain 2020, LIANA mouse consensus, Skelly 2018
22. Cd14 (Monocyte differentiation antigen CD14): listed by CellTalkDB, LIANA mouse consensus; PMID 14625477
23. F11r (Junctional adhesion molecule A): listed by ConnectomeDB2025, NicheNet v1; inferred from the human pair; PMID 11812992, 15528364
24. Fgb (Fibrinogen beta chain): listed by Cain 2020, Skelly 2018
25. Plat (Tissue-type plasminogen activator): listed by Cain 2020, Skelly 2018
26. Proc (Vitamin K-dependent protein C): listed by Cain 2020, Skelly 2018
27. Angpt2 (Angiopoietin-2): listed by CellTalkDB; PMID 21868579
28. Bsg (Basigin): listed by CellTalkDB; PMID 17996943
29. Cd226 (CD226 antigen): listed by NicheNet v1; predicted
30. Ctgf: listed by NicheNet v1
31. Cx3cl1 (Fractalkine): listed by NicheNet v1; predicted
32. Cyr61: listed by NicheNet v1
33. Edil3 (EGF-like repeat and discoidin I-like domain-containing protein 3): listed by ConnectomeDB2025; PMID 22447028
34. Esm1 (Endothelial cell-specific molecule 1): listed by Yuzwa 2016
35. Fcer2a: listed by ConnectomeDB2025; inferred from the human pair; PMID 7621072
36. Gp1ba (Platelet glycoprotein Ib alpha chain): listed by ConnectomeDB2025; inferred from the human pair; PMID 14530377
37. Isg15 (Ubiquitin-like protein ISG15): listed by ConnectomeDB2025; PMID 29100055
38. Kng2: listed by LIANA mouse consensus
39. Mdk (Midkine): listed by Baccin 2020; GrowthFactor; secreted ligand; curators' verdict: correct; PMID 24458438
40. Ptn (Pleiotrophin): listed by ConnectomeDB2025; inferred from the human pair; PMID 28939773
41. S100a8 (Protein S100-A8): listed by LIANA mouse consensus
42. S100a9 (Protein S100-A9): listed by LIANA mouse consensus
43. Thy1 (Thy-1 membrane glycoprotein): listed by ConnectomeDB2025; inferred from the human pair; PMID 15004192, 15850796
44. Tln1 (Talin-1): listed by CellTalkDB; PMID 17114441

Receptor: Itgb2
Protein name: Integrin beta-2